Biosynthetic pathway to the four major aurachins
Biosynthetic Plasticity Enables Production of Fluorinated Aurachins. Angela Sester, et al. Chembiochem. 2020 Aug 17;21(16):2268-2273. PMC7496329, S1

Biosynthetic pathway to the four major aurachins. The anthranilic acid building block is highlighted in blue.

Automatic matches of the figure's words to Homo sapiens gene names (unchecked): MFAP1, ENO1
